BW A868C
Homo sapiens, Comparative Toxicogenomics Database, MeSH C058848

Interactions in context:
- BW A868C binds to and results in increased activity of PTGDR protein (PMID 9579725)
- BW A868C inhibits the reaction [Prostaglandin D2 binds to PTGDR protein] (PMID 9579725)

Effects on cell and tissue processes:
- BW A868C binds to and results in increased cAMP biosynthetic process, in HEK293 Cells (PMID 9579725)
